Relations of Homo sapiens PIK3R6 in NCI Pathway Interaction Database, through Pathway Commons
The pairs below are inferred automatically from reactions and complexes. Any citations are for those, not for the pair itself.

PIK3R6 catalyses a step that follows the step catalysed by PIP5K1A [PMID 1374684, 1381348, 1652056, 2170402, 2466336, 2833705 and 159 more]; PIP5K1B [PMID 1374684, 1381348, 1652056, 2466336, 2833705, 7543144 and 162 more]; PIP5K1C [PMID 1374684, 1381348, 1652056, 2466336, 2833705, 7543144 and 162 more]; PITPNA [PMID 1652056, 7982920, 8052307, 9029085, 9307042, 9593664 and 24 more].
PIK3R6 catalyses a step that precedes the step catalysed by CSF2 [PMID 1652056, 7556092, 7982920, 8052307, 8643691, 9029085 and 34 more]; CSF2RA [PMID 1652056, 7556092, 7982920, 8052307, 8643691, 9029085 and 34 more]; CSF2RB [PMID 1652056, 7556092, 7982920, 8052307, 8643691, 9029085 and 34 more]; INPP5D [PMID 1374684, 1381348, 1652056, 2466336, 2833705, 7543144 and 164 more]; INPPL1 [PMID 1374684, 1381348, 1652056, 2466336, 2833705, 7543144 and 164 more].